EC 3.4.21.39: chymase

Reaction catalysed:
- Preferential cleavage: Phe-|-Xaa > Tyr-|-Xaa > Trp-|-Xaa > Leu-|-Xaa
Other names: mast cell protease I; skeletal muscle (SK) protease
Comments:
- In mast cell granules.
- Belongs to peptidase family S1.
Class: Hydrolases (EC 3.-.-.-) > Acting on peptide bonds (peptidases) (EC 3.4.-.-) > Serine endopeptidases (EC 3.4.21.-)

Swiss-Prot proteins (9 in 8 organisms):
- Canis lupus familiaris (Dog) (Canis familiaris): CMA1 (P21842)
- Cavia porcellus (Guinea pig): CMA1 (A7WPL7)
- Homo sapiens (Human): CMA1 (P23946)
- Macaca fascicularis (Crab-eating macaque) (Cynomolgus monkey): CMA1 (P56435)
- Mus musculus (Mouse): Cma1 (P21844)
- Oryctolagus cuniculus (Rabbit): CMA1 (P85202)
- Papio hamadryas (Hamadryas baboon): CMA1 (P52195)
- Rattus norvegicus (Rat): Cma1 (P50339), Mcpt1 (P09650)
